serC to trpP operon
Bacillus subtilis 168, SubtiWiki

Genes in order:
1. serC (BSU_10020): 3-phosphoserine aminotransferase
2. trpP (BSU_10010): S protein of tryptophan ECF transporter
